Organism: Bos taurus
Type: enzyme
General function: Cell wall/membrane/envelope biogenesis

## Associated metabolites
Heparin

Protein: Osteoblast-specific factor 2 (gene OSF2, UniProt Q8HZM3, BMDBP01383)